EC 4.2.3.154: demethyl-4-deoxygadusol synthase (BRENDA)
Synonyms: Ava_3858, DDGS, desmethyl-4-deoxygadusol synthase, Npun_5600
MetaCyc pathways: shinorine biosynthesis

Asamizu, S.; Xie, P.; Brumsted, C.J.; Flatt, P.M.; Mahmud, T. Evolutionary divergence of sedoheptulose 7-phosphate cyclases leads to several distinct cyclic products (2012), J. Am. Chem. Soc., 134, 12219-12229.
Organisms: Nostoc punctiforme, Trichormus variabilis
Protein: Ava_3858 (Q3M6C3) [Trichormus variabilis]
Natural substrates and products: D-sedoheptulose 7-phosphate -> demethyl-4-deoxygadusol + phosphate + H2O (the enzyme is involved in the biosynthesis of the sunscreen compound shinorine) [Nostoc punctiforme, Trichormus variabilis]
Substrates and products: D-sedoheptulose 7-phosphate -> demethyl-4-deoxygadusol + phosphate + H2O (product: demethyl-4-deoxygadusol i.e. 2,3,5-trihydroxy-5-(hydroxymethyl)cyclohex-2-en-1-one) [Nostoc punctiforme, Trichormus variabilis]
KM: 0.0216 mM for D-sedoheptulose 7-phosphate (pH 7.4, 25°C) [Trichormus variabilis]; 0.0651 mM for D-sedoheptulose 7-phosphate (pH 7.4, 25°C) [Nostoc punctiforme]
kcat: 0.0533 s-1 for D-sedoheptulose 7-phosphate (pH 7.4, 25°C) [Trichormus variabilis]; 0.0833 s-1 for D-sedoheptulose 7-phosphate (pH 7.4, 25°C) [Nostoc punctiforme]
kcat/KM: 1.2 mM-1 s-1 for D-sedoheptulose 7-phosphate (pH 7.4, 25°C) [Nostoc punctiforme]; 2.47 mM-1 s-1 for D-sedoheptulose 7-phosphate (pH 7.4, 25°C) [Trichormus variabilis]
Function: metabolism (the enzyme is involved in the biosynthesis of the sunscreen compound shinorine) [Nostoc punctiforme, Trichormus variabilis]
pH optimum: 7.4 (assay at) [Nostoc punctiforme, Trichormus variabilis]
Temperature optimum: 25 °C (assay at) [Nostoc punctiforme, Trichormus variabilis]
Cloning: expression in Escherichia coli [Nostoc punctiforme, Trichormus variabilis]
Names used: Ava_3858 [Trichormus variabilis]; DDGS [Nostoc punctiforme, Trichormus variabilis]; desmethyl-4-deoxygadusol synthase [Nostoc punctiforme, Trichormus variabilis]; Npun_5600 [Nostoc punctiforme]

Balskus, E.P.; Walsh, C.T. The genetic and molecular basis for sunscreen biosynthesis in cyanobacteria (2010), Science, 329, 1653-1656.
Organisms: Nostoc punctiforme
Natural substrates and products: D-sedoheptulose 7-phosphate -> demethyl-4-deoxygadusol + phosphate + H2O (the enzyme is involved in the biosynthesis of the sunscreen compound shinorine)
Substrates and products: D-sedoheptulose 7-phosphate -> demethyl-4-deoxygadusol + phosphate + H2O (product: demethyl-4-deoxygadusol i.e. 2,3,5-trihydroxy-5-(hydroxymethyl)cyclohex-2-en-1-one)
Cofactors: NAD+ (the enzyme requires a NAD+ cofactor, which is transiently reduced during the reaction)
Activators (+): Co2+ (the enzyme requires a divalent metal ion (Zn2+ or Co2+)); Zn2+ (the enzyme requires a divalent metal ion (Zn2+ or Co2+))
Function: metabolism (the enzyme is involved in the biosynthesis of the sunscreen compound shinorine)